Phosphatidylglycerophosphate dioctadecanoyl (cpd15547) in ModelSEED biochemistry

formula C42H82O13P2, charge -2, mass 856.0

Synonyms: Phosphatidylglycerophosphate (dioctadecanoyl, n-C18:0)

BiGG pgp180

Formed in:
- H2O [inside] + ATP [inside] + Phosphatidylglycerophosphate dioctadecanoyl [inside] => ADP [inside] + Phosphate [inside] + H+ [inside] + Phosphatidylglycerophosphate dioctadecanoyl [outside] (rxn09099)
- Glycerol-3-phosphate + CDP-1,2-dioctadecanoylglycerol <=> CMP + Phosphatidylglycerophosphate dioctadecanoyl (rxn09113, EC 2.7.8.5)
Consumed in:
- H2O + Phosphatidylglycerophosphate dioctadecanoyl <=> Phosphate + H+ + Phosphatidylglycerol dioctadecanoyl (rxn09106, EC 3.1.3.27)